Organism: Homo sapiens

Steps:

(1) Protein tyrosine phosphatases dephosphorylate NTRK3
NTF3:p-5Y-NTRK3 homodimer [plasma membrane] + 10 H2O [cytosol] → NTF3:NTRK3 homodimer [plasma membrane] + 10 Pi [cytosol]
Enzyme or catalyst: (PTPRO,PTPRS) [plasma membrane], protein tyrosine phosphatase activity (EC 3.1.3.48)
Receptor protein tyrosine phosphatases PTPRO and PTPRS (PTPsigma) are co-expressed with NTRK3 (TRKC) in a large portion of NTRK3 positive neurons. Recombinant PTPRO (Beltran et al. 2003, Hower et al. 2009, Tchetchelnitski et al. 2014) and PTPRS (Faux et al. 2007, Tchetchelnitski et al. 2014) are both able to bind NTRK3 and promote NTRK3 dephosphorylation, thus attenuating NTRK3 signaling. The precise mechanism has not been elucidated.
In addition to interaction between PTPRS and NTRK3 in-cis, extracellular domain of pre-synaptic PTPRS can bind in-trans to extracellular domain of post-synaptic NTRK3, contributing to synapse formation (Takahashi et al. 2011, Coles et al. 2014).
Where:
  NTF3:p-5Y-NTRK3 homodimer = complex of NTF3 homodimer, 2 p-5Y-NTRK3
  NTF3 homodimer = complex of 2 NTF3
  p-5Y-NTRK3: with O4'-phospho-L-tyrosine at 516, O4'-phospho-L-tyrosine at 705, O4'-phospho-L-tyrosine at 709, O4'-phospho-L-tyrosine at 710, O4'-phospho-L-tyrosine at 834
  NTF3:NTRK3 homodimer = complex of NTF3 homodimer, 2 NTRK3
  (PTPRO,PTPRS) = any of PTPRS, PTPRO
PMID: 24491805, 19573017, 12532410, 21262467, 17967490, 25385546
Follows, from another pathway: NTRK3 dimers trans-autophosphorylate

Members (sub-pathways included) (17): BAX, GRB2, HRAS, IRS1, KRAS, NELFB, NRAS, NTF3, NTRK3, PIK3CA, PIK3R1, PLCG1, PTPRO, PTPRS, SHC1, SOS1, SRC

Name of the pathway: Signaling by NTRK3 (TRKC)
Reactome R-HSA-9034015; GO: neurotrophin TRK receptor signaling pathway (GO:0048011)

Part of: Signaling by NTRKs
Child pathways:
- NTRK3 as a dependence receptor
- NTF3 activates NTRK3 signaling
- Activated NTRK3 signals through PI3K
- Activated NTRK3 signals through RAS
- Activated NTRK3 signals through PLCG1

NTRK3 (TRKC) belongs to the family of neurotrophin receptor tyrosine kinases, which also includes NTRK1 (TRKA) and NTRK2 (TRKB). Neurotrophin-3 (NTF3, also known as NT-3) is the ligand for NTRK3. Similar to other NTRK receptors and receptor tyrosine kinases in general, ligand binding induces receptor dimerization followed by trans-autophosphorylation on conserved tyrosines in the intracellular (cytoplasmic) domain of the receptor (Lamballe et al. 1991, Philo et al. 1994, Tsoulfas et al. 1996, Yuen and Mobley 1999, Werner et al. 2014). These conserved tyrosines serve as docking sites for adaptor proteins that trigger downstream signaling cascades. Signaling through PLCG1 (Marsh and Palfrey 1996, Yuen and Mobley 1999, Huang and Reichardt 2001), PI3K (Yuen and Mobley 1999, Tognon et al. 2001, Huang and Reichardt 2001, Morrison et al. 2002, Lannon et al. 2004, Jin et al. 2008) and RAS (Marsh and Palfrey 1996, Gunn-Moore et al. 1997, Yuen and Mobley 1999, Gromnitza et al. 2018), downstream of activated NTRK3, regulates cell survival, proliferation and motility.
In the absence of its ligand, NTRK3 functions as a dependence receptor and triggers BAX and CASP9-dependent cell death (Tauszig-Delamasure et al. 2007, Ichim et al. 2013).
NTRK3 was reported to activate STAT3 through JAK2, but the exact mechanism has not been elucidated (Kim et al. 2016). NTRK3 was reported to interact with the adaptor protein SH2B2, but the biological role of this interaction has not been determined (Qian et al. 1998).
Receptor protein tyrosine phosphatases PTPRO and PTPRS (PTPsigma) negatively regulate NTRK3 signaling by dephosphorylating NTRK3 (Beltran et al. 2003, Faux et al. 2007, Hower et al. 2009, Tchetchelnitski et al. 2014). In addition to dephosphorylation of NTRK3 in-cis, the extracellular domain of pre-synaptic PTPRS can bind in-trans to extracellular domain of post-synaptic NTRK3, contributing to synapse formation (Takahashi et al. 2011, Coles et al. 2014).
PMID: 29162704, 17686986, 24034695, 24491805, 8621434, 17967490, 27654855, 11751416, 25196463, 12173038, 25385546, 8752100, 11520916, 9856458, 14668342, 19573017, 10486198, 9078261, 12532410, 1653651, 21262467, 7961713, 17991742